Transport systems of one family in the Transporter Classification Database (Putative transport proteins).

ApoLipoprotein E2 (ApoEII, ApoLP EII) of 100 aas with 1 N-terminal TMS, and possibly one C-terminal TMS. Apolipoprotein E2 inhibits mitochondrial apoptosis in pancreatic cancer cells through ERK1/2/CREB/BCL-2 signaling (Wang et al. 2022). It may stabilize HDL (high density lipoprotein) structure by its association with lipids, and affect HDL metabolism.
Example: ApoLP EII of Homo sapiens
Protein: APOA2 (P02652) - Apolipoprotein A-II - Homo sapiens (Human) - Secreted

ApoLP AII of 100 aas and 1 N-terminal TMS.
Example: ApoLP AII of Zootoca vivipara (common lizard)
Protein: XP_034955296 - XP_034955296.1 apolipoprotein A-II - Zootoca vivipara

Type-4 ice-structuring protein-like of 129 aas and one N-terminal TMS (Di Natale et al. 2019).
Example: Ice-structuring protein of Pygocentrus nattereri (red-bellied piranha)
Protein: XP_017564189.1 - type-4 ice-structuring protein-like - Pygocentrus nattereri - 1 TMS

Apolipoprotein A-II-like protein of 99 aas and 1 N-terminal TMS.
Example: ApoLP AII of Sphaerodactylus townsendi
Protein: XP_048367180.1 - apolipoprotein A-II-like - Sphaerodactylus townsendi

Embryogenesis regulator of 130 aas and 1 N-terminal TMS.
Example: Embryogenesis regulator of Carassius gibelio (silver crucian carp)
Protein: AAR12991.1 - embryogenesis regulator - Carassius gibelio - 1 TMS

Antifreeze protein type IV of 154 aas and 1 N-terminal TMS.
Example: Antifreeze protein of Epinephelus fuscoguttatus (brown-marbled grouper)
Protein: XP_049438914.1 - antifreeze protein type IV - Epinephelus fuscoguttatus

Type-4 ice-structuring protein LS-12-like of 126 aas and 1 N-terminal TMS, possibly with a second TMS at the C-terminus of the protein.
Example: LS-12-like protein of Myxocyprinus asiaticus (Chinese sucker)
Protein: XP_051576024.1 - type-4 ice-structuring protein LS-12-like - Myxocyprinus asiaticus

Apolipoprotein E, APOE, of 317 aas and 1 TMS. APOE is an apolipoprotein, a protein associating with lipid particles, that mainly functions in lipoprotein-mediated lipid transport between organs via the plasma and interstitial fluids (Krimbou et al. 2004). It is a core component of plasma lipoproteins and is involved in their production, conversion and clearance, and influences amyloid-beta (Abeta) clearance despite minimal apoE/Abeta association under physiological conditions (Verghese et al. 2013). APOE is also involved in two steps of reverse cholesterol transport, the HDLs-mediated transport of cholesterol from peripheral tissues to the liver, and it thereby plays an important role in cholesterol homeostasis (Connolly et al. 2023).
Example: APOE of Homo sapiens
Substrates: cholesterol, lipid
Protein: APOE (P02649) - Apolipoprotein E - Homo sapiens (Human) - Secreted

Apolipoprotein A-IV, APOA4, of 458 aas and 1 N-terminal TMS.
Example: APOAIV of Carlito syrichta (Philippine tarsier)
Substrates: lipid
Protein: XP_008054095.1 - apolipoprotein A-IV - Carlito syrichta - 1 TMS

Uncharacterized protein of 458 aas and 1 - 3 N-terminal TMSs.
Example: UP of Coryphaenoides rupestris (roundnose grenadier)
Protein: KAG7278781.1 - hypothetical protein CRUP_019087 - Coryphaenoides rupestris

Uncharacterized protein of 378 aas with a large peak of hydrophobicity at ~ residue 180 and an apparent internal duplication.
Example: UP of Caranx melampygus (bluefin trevally)
Protein: KAG7219423.1 - hypothetical protein INR49_009257 - Caranx melampygus - 1 TMS

Apolipoprotein A-I isoform X1 of 273 aas and 1 N-terminal TMS.
Example: APOAI isoform X1 of Xenopus tropicalis
Protein: XP_012821900.1 - apolipoprotein A-I isoform X1 - Xenopus tropicalis - 1 TMS

The entry described above is The Apolipoprotein A2 (ALP-A2) Family (TC 9.B.445).